Curated chemical-gene interactions, Comparative Toxicogenomics Database
Organism: Mus musculus

The compound results in increased secretion of protein:
- Cxcl2, Mmp8, Mmp9 (PMID 39029734)

The compound results in decreased activity of protein:
- Ache (PMID 22013137)

The compound results in increased expression of mRNA:
- Bdnf (PMID 22240983)

The compound results in increased expression of protein:
- Bdnf (PMID 22240983)

Interactions in context:
- 1-(4-carbamoylpyridinium)-4-(4-hydroxyiminomethylpyridinium)but-2-ene inhibits the reaction [the compound results in decreased activity of ACHE protein] (PMID 22013137)
- ACHE results in decreased susceptibility to the compound (PMID 21783513)
- [asoxime chloride co-treated with 1-(4-carbamoylpyridinium)-4-(4-hydroxyiminomethylpyridinium)but-2-ene] inhibits the reaction [the compound results in decreased activity of ACHE protein] (PMID 22013137)
- [asoxime chloride co-treated with Trimedoxime] inhibits the reaction [the compound results in decreased activity of ACHE protein] (PMID 22013137)
- asoxime chloride inhibits the reaction [the compound results in decreased activity of ACHE protein] (PMID 22013137)
- Trimedoxime inhibits the reaction [the compound results in decreased activity of ACHE protein] (PMID 22013137)
- the compound binds to and results in increased phosphorylation of and results in decreased activity of ACHE protein (PMID 17402711)

Compound: VX-agent (MeSH C009680)
